Regulon: FadR regulon
Organism: Bacillus cereus ATCC 14579
Source: RegPrecise 3
Regulator type: Transcription factor
Regulation mode: repressor
Size: 11 genes in 4 operons
Method: comparative genomics reconstruction; positions are relative to the first gene's start codon
Biological process: Fatty acid degradation
Effector: Palmitoyl-CoA; Oleoyl-CoA
Regulator family: TetR
Regulator locus tag: BC4525
Regulog: FadR - Bacillales

Regulated operons:
- fadF-mmgA-mmgB-mmgC-acdA. Site: TTGACTGAATGCTCACTCAT at -115 (score 5.9). Genes: fadF (BC5345): Fe-S oxidoreductase; mmgA (BC5344): Acetyl-CoA acetyltransferase (EC 2.3.1.9); mmgB (BC5343): 3-hydroxybutyryl-CoA dehydrogenase (EC 1.1.1.157); mmgC (BC5342): Acyl-CoA dehydrogenase, short-chain specific (EC 1.3.99.2); acdA (BC5341): Acyl-CoA dehydrogenase (EC 1.3.99.-).
- fadR-fadB-etfB. Site: ATGAATGACTATTCATTCAG at -45 (score 6.6). Genes: fadR (BC4525): Transcriptional regulator of fatty acids degradation, TetR family; fadB (BC4524): Enoyl-CoA hydratase (EC 4.2.1.17); etfB (BC4523): Electron transfer flavoprotein, beta subunit.
- fadN-fadA. Site: TTGAATGAGCATTCATTCAA at -38 (score 6.5). Genes: fadN (BC5004): Enoyl-CoA hydratase (EC 4.2.1.17) / 3-hydroxyacyl-CoA dehydrogenase (EC 1.1.1.35); fadA (BC5003): 3-ketoacyl-CoA thiolase (EC 2.3.1.16).
- BC3990. Site: ATGAATGTGTATTCATTTTT at -29 (score 5.2). Genes: BC3990: 2,4-dienoyl-CoA reductase [NADPH].
